EC 1.14.11.33: DNA oxidative demethylase (BRENDA) (part 1 of 2)
Reaction: DNA-base-CH3 + 2-oxoglutarate + O2 = DNA-base + formaldehyde + succinate + CO2
Class: Oxidoreductases > Acting on paired donors, with incorporation or reduction of molecular oxygen > With 2-oxoglutarate as one donor, and incorporation of one atom of oxygen into each donor
Synonyms: 1-methyladenine-DNA dioxygenase, ABH1, ABH2, ABH3, AlkB, ALKBH3, alkylated DNA repair protein, alpha-ketoglutarate-dependent dioxygenase ABH1, FTO

Protein in Escherichia coli: studied in [Yi 2009, Mishina 2004a, Koivisto 2003, Koivisto 2004, Ougland 2004, Trewick 2002, Falnes 2002, Aas 2003, Mishina 2004b, Falnes 2004a, Falnes 2004b, Roy 2007, van den Born 2008, Begley 2003, Vagbo 2013, Li 2012, Chen 2016, Ergel 2014]; alkB (P05050) [Sedgwick 2006, Yi 2010, Zhu 2014, Wang 2014, Tishinov 2015]
Natural substrates and products in Escherichia coli: DNA-base-CH3 + 2-oxoglutarate + O2 -> DNA-base + formaldehyde + succinate + CO2 [Mishina 2004a, Vagbo 2013, Zhu 2014]; DNA-1,N6-ethenoadenine + 2-oxoglutarate + O2 -> ? [Roy 2007, Tishinov 2015]; DNA-1-methylguanine + 2-oxoglutarate + O2 -> DNA-guanine + formaldehyde + succinate + CO2 [Roy 2007]; DNA-3,N4-ethenocytosine + 2-oxoglutarate + O2 -> ? [Roy 2007, Tishinov 2015]; DNA-3-methylthymine + 2-oxoglutarate + O2 -> DNA-thymine + formaldehyde + succinate + CO2 [Roy 2007]; double-stranded DNA-1-methyladenine + 2-oxoglutarate + O2 -> DNA-adenine + formaldehyde + succinate + CO2 (major substrate, AlkB demethylates DNA-1-methyladenine and DNA-3-methylcytosine with comparable efficiencies and has only a modest preference for a single-stranded DNA substrate over its double-stranded DNA counterpart) [Roy 2007]; double-stranded DNA-3-methylcytosine + 2-oxoglutarate + O2 -> DNA-cytosine + formaldehyde + succinate + CO2 (major substrate, AlkB demethylates DNA-1-methyladenine and DNA-3-methylcytosine with comparable efficiencies and has only a modest preference for a single-stranded DNA substrate over its double-stranded DNA counterpart) [Roy 2007]; single-stranded DNA-1-methyladenine + 2-oxoglutarate + O2 -> DNA-adenine + formaldehyde + succinate + CO2 (major substrate, AlkB demethylates DNA-1-methyladenine and DNA-3-methylcytosine with comparable efficiencies and has only a modest preference for a single-stranded DNA substrate over its double-stranded DNA counterpart) [Roy 2007]; single-stranded DNA-3-methylcytosine + 2-oxoglutarate + O2 -> DNA-cytosine + formaldehyde + succinate + CO2 (major substrate, AlkB demethylates DNA-1-methyladenine and DNA-3-methylcytosine with comparable efficiencies and has only a modest preference for a single-stranded DNA substrate over its double-stranded DNA counterpart) [Roy 2007]; N1-methyladenine + 2-oxoglutarate + O2 -> adenine + formaldehyde + succinate + CO2 [Vagbo 2013, Li 2012]; N3-methylcytosine + 2-oxoglutarate + O2 -> cytosine + formaldehyde + succinate + CO2 [Vagbo 2013]; RNA-base-CH3 + 2-oxoglutarate + O2 -> RNA-base + formaldehyde + succinate + CO2 [Vagbo 2013]; exocyclic carbons adjacent to the N6 of adenine are targets for oxidation by the Escherichia coli adaptive response protein AlkB [Li 2012]; N6-methyladenine + 2-oxoglutarate + O2 -> adenine + formaldehyde + succinate + CO2 (via 6-hydroxymethyl adenine derivative) [Li 2012]; DNA-1,N6-ethenoadenine + 2-oxoglutarate + O2 -> DNA-adenine + formaldehyde + succinate + CO2 [Wang 2014]
Natural substrates and products in Escherichia coli: DNA-1-(2-hydroxypropyl)-adenine + 2-oxoglutarate + O2 -> ? [Tishinov 2015]; DNA-1-ethanoadenine + 2-oxoglutarate + O2 -> ? [Tishinov 2015]; DNA-1-ethenoadenine + 2-oxoglutarate + O2 -> ? [Tishinov 2015]; DNA-1-hydroxyethyladenine + 2-oxoglutarate + O2 -> ? [Tishinov 2015]; DNA-1-methyladenine + 2-oxoglutarate + O2 -> DNA-adenine + formaldehyde + succinate + CO2 [Tishinov 2015]; DNA-2-furfurylguanosine + 2-oxoglutarate + O2 -> ? [Tishinov 2015]; DNA-2-methylguanosine + 2-oxoglutarate + O2 -> DNA-guanosine + formaldehyde + succinate + CO2 [Tishinov 2015]; DNA-3-methylcytosine + 2-oxoglutarate + O2 -> DNA-cytosine + formaldehyde + succinate + CO2 [Tishinov 2015]; DNA-3-methylcytosine + 2-oxoglutarate + O2 -> ? [Tishinov 2015]; DNA-4-methylcytosine + 2-oxoglutarate + O2 -> ? [Tishinov 2015]; DNA-tetrahydro-2-furfurylguanosine + 2-oxoglutarate + O2 -> ? [Tishinov 2015]
Substrates and products in Escherichia coli: DNA-1,6-ethenoadenine + O2 -> DNA-adenine + glyoxal [Yi 2009]; DNA-1-methyladenine + 2-oxoglutarate + O2 -> DNA-adenine + formaldehyde + succinate + CO2 (best substrate for AlkB) [Yi 2009]; DNA-1-methylguanine + 2-oxoglutarate + O2 -> DNA-guanine + formaldehyde + succinate + CO2 (DNA-1-methylguanine is also repaired by AlkB, but less efficiently as DNA-1-methyladenine or DNA-3-methylcytosine) [Yi 2009]; DNA-3-methylcytosine + 2-oxoglutarate + O2 -> DNA-cytosine + formaldehyde + succinate + CO2 (best substrate for AlkB) [Yi 2009]; DNA-3-methylthymine + 2-oxoglutarate + O2 -> DNA-thymine + formaldehyde + succinate + CO2 (DNA-3-methylthymine is also repaired by AlkB, but less efficiently as DNA-1-methyladenine or DNA-3-methylcytosine) [Yi 2009]; DNA-1-methyladenine + 2-oxoglutarate + O2 -> DNA-adenine + formaldehyde + succinate + CO2 [Mishina 2004a, Koivisto 2003, Koivisto 2004, Ougland 2004, Falnes 2002, Aas 2003, Yi 2010, Mishina 2004b, Falnes 2004a, Falnes 2004b, van den Born 2008, Ergel 2014]; DNA-3-methylcytosine + 2-oxoglutarate + O2 -> DNA-cytosine + formaldehyde + succinate + CO2 [Mishina 2004a, Koivisto 2003, Koivisto 2004, Ougland 2004, Falnes 2002, Aas 2003, Mishina 2004b, Falnes 2004a, Falnes 2004b, van den Born 2008, Ergel 2014]; 1-methyl-dAMP + 2-oxoglutarate + O2 -> dAMP + formaldehyde + succinate + CO2 [Koivisto 2003]; 1-methyl-dATP + 2-oxoglutarate + O2 -> dATP + formaldehyde + succinate + CO2 [Koivisto 2003]; 2'-deoxy-1-methyl-adenosine 3'-phosphate + 2-oxoglutarate + O2 -> 2'-deoxyadenosine 3'-phosphate + formaldehyde + succinate + CO2 [Koivisto 2003]; d(Tpm1A) + 2-oxoglutarate + O2 -> d(TpA) + formaldehyde + succinate + CO2 [Koivisto 2003]; d(Tpm1ApT) + 2-oxoglutarate + O2 -> d(TpApT) + formaldehyde + succinate + CO2 [Koivisto 2003]; N1-methyl-ATP + 2-oxoglutarate + O2 -> ATP + formaldehyde + succinate + CO2 [Koivisto 2003]; poly(dm1A) + 2-oxoglutarate + O2 -> poly(dA) + formaldehyde + succinate + CO2 [Koivisto 2003]; DNA-3-methylthymine + 2-oxoglutarate + O2 -> DNA-thymine + formaldehyde + succinate + CO2 (3-methylthymine residues in DNA is repaired inefficiently in vivo. The AlkB protein repairs 3-methylthymine in both single-stranded and double-stranded polydeoxynucleotidese) [Koivisto 2004]; methylated poly(deoxythymine) + 2-oxoglutarate + O2 -> poly(deoxythymine) + formaldehyde + succinate + CO2 [Koivisto 2004]; the enzyme does not demethylate 3-methyladenine, 7-methyladenine, 7-methylguanine, thymine (5-methyluracil), and 5-methylcytosine [Koivisto 2004]
Substrates and products in Escherichia coli: DNA-1-ethyladenine + 2-oxoglutarate + O2 => DNA-adenine + acetaldehyde + succinate + CO2 [Sedgwick 2006]; DNA-1-methyladenine + 2-oxoglutarate + O2 => DNA-adenine + formaldehyde + succinate + CO2 (good substrate) [Sedgwick 2006]; DNA-1-methylguanine + 2-oxoglutarate + O2 => DNA-guanine + formaldehyde + succinate + CO2 (weak substrate) [Sedgwick 2006]; DNA-3-methylcytosine + 2-oxoglutarate + O2 => DNA-cytosine + formaldehyde + succinate + CO2 (good substrate) [Sedgwick 2006]; DNA-3-methylthymine + 2-oxoglutarate + O2 => DNA-thymine + formaldehyde + succinate + CO2 (weak substrate) [Sedgwick 2006]; methylated poly(deoxyadenine) + 2-oxoglutarate + O2 => poly(deoxyadenine) + formaldehyde + succinate + CO2 [Sedgwick 2006]; methylated poly(deoxycytosine) + 2-oxoglutarate + O2 => poly(deoxycytosine) + formaldehyde + succinate + CO2 [Sedgwick 2006]; AlkB binds to single-stranded DNA, but less efficiently to double-stranded DNA [Sedgwick 2006]; methylated luciferase-mRNA + 2-oxoglutarate + O2 -> luciferase-mRNA + formaldehyde + succinate + CO2 (AlkB is used at a maximal concentration of 0.00083 mM for this reaction since the luciferase-mRNA is degraded when higher AlkB concentrations are used) [Ougland 2004]; methylated tRNA-Phe + 2-oxoglutarate + O2 -> tRNA-Phe + formaldehyde + succinate + CO2 [Ougland 2004]; DNA-1-methyladenine + 2-oxoglutarate + O2 -> DNA-adenine + formaldehyde + succinate + CO2 (purified AlkB repairs the cytotoxic lesion 1-methyladenine in single- and double-stranded DNA) [Trewick 2002]; DNA-3-methylcytosine + 2-oxoglutarate + O2 -> DNA-cytosine + formaldehyde + succinate + CO2 (purified AlkB repairs the cytotoxic lesion 3-methylcytosine in single- and double-stranded DNA) [Trewick 2002]; methylated poly(deoxyadenine) + 2-oxoglutarate + O2 -> poly(deoxyadenine) + formaldehyde + succinate + CO2 (0.1 pmol AlkB protein removes 1.7 pmol 1-methyladenine from methylated poly(deoxyadenine) in 15 min) [Trewick 2002]; methylated poly(deoxycytosine) + 2-oxoglutarate + O2 -> poly(deoxycytosine) + formaldehyde + succinate + CO2 [Trewick 2002]; AlkB has no detectable nuclease, DNA glycosylase or methyltransferase activity [Trewick 2002]; methylated single-stranded poly(deoxyadenosine) + 2-oxoglutarate + O2 -> single-stranded poly(deoxyadenosine) + formaldehyde + succinate + CO2 [Falnes 2002]; although the lesions targeted by AlkB are introduced primarily into single-stranded DNA, AlkB is also capable of removing lesions from double-stranded DNA [Falnes 2002]
Substrates and products in Escherichia coli: AlkB also repairs RNA. AlkB prefers single-stranded nucleic acids. [Aas 2003]; DNA-1,N6-ethenoadenine + 2-oxoglutarate + O2 -> ? [Yi 2010]; DNA-3-methylcytosine + 2-oxoglutarate + O2 -> DNA-cytosine + formaldehyde + succinate + CO2 (preferred substrate of AlkB) [Yi 2010]; DNA-3-methylthymine + 2-oxoglutarate + O2 -> DNA-thymine + formaldehyde + succinate + CO2 [Yi 2010, Falnes 2004b]; AlkB can repair damage in both single- and double-stranded DNA [Mishina 2004b]; methylated poly(deoxyadenine) + 2-oxoglutarate + O2 -> poly(deoxyadenine) + formaldehyde + succinate + CO2 (the activity of AlkB on methylated poly(deoxyadenine) annealed to unmethylated poly(deoxythymine) is 3fold higher than with methylated poly(deoxyadenine) alone) [Falnes 2004a]; AlkB prefers single-stranded DNA and RNA [Falnes 2004a]; RNA-1-methyladenine + 2-oxoglutarate + O2 -> RNA-adenine + formaldehyde + succinate + CO2 [Falnes 2004a, Falnes 2004b, van den Born 2008]; RNA-3-methylcytosine + 2-oxoglutarate + O2 -> RNA-cytosine + formaldehyde + succinate + CO2 [Falnes 2004a, Falnes 2004b, van den Born 2008]; adenosine, deoxythymine, 3-methyldeoxythymidine, guanosine, 1-methylguanosine, 1-methylguanine and 3-methylthymine do not stimulate AlkB-mediated decarboxylation of 2-oxoglutarate [Falnes 2004b]; tRNA-1-methylguanine + 2-oxoglutarate + O2 -> tRNA-guanine + formaldehyde + succinate + CO2 [Falnes 2004b]; double-stranded DNA-1-methyladenine + 2-oxoglutarate + O2 -> double-stranded DNA-adenine + formaldehyde + succinate + CO2 (major substrate, AlkB demethylates DNA-1-methyladenine and DNA-3-methylcytosine with comparable efficiencies and has only a modest preference for a single-stranded DNA substrate over its double-stranded DNA counterpart) [Roy 2007]; double-stranded DNA-3-methylcytosine + 2-oxoglutarate + O2 -> double-stranded DNA-cytosine + formaldehyde + succinate + CO2 (major substrate, AlkB demethylates DNA-1-methyladenine and DNA-3-methylcytosine with comparable efficiencies and has only a modest preference for a single-stranded DNA substrate over its double-stranded DNA counterpart) [Roy 2007]; single-stranded DNA-1-methyladenine + 2-oxoglutarate + O2 -> single-stranded DNA-adenine + formaldehyde + succinate + CO2 (major substrate, AlkB demethylates DNA-1-methyladenine and DNA-3-methylcytosine with comparable efficiencies and has only a modest preference for a single-stranded DNA substrate over its double-stranded DNA counterpart) [Roy 2007]
Substrates and products in Escherichia coli: single-stranded DNA-3-methylcytosine + 2-oxoglutarate + O2 -> single-stranded DNA-cytosine + formaldehyde + succinate + CO2 (major substrate, AlkB demethylates DNA-1-methyladenine and DNA-3-methylcytosine with comparable efficiencies and has only a modest preference for a single-stranded DNA substrate over its double-stranded DNA counterpart) [Roy 2007]; Escherichia coli AlkB is approximately 10fold more active on single-stranded DNA compared to single-stranded RNA, Eschichia coli AlkB displays a somewhat lower activity on double-stranded RNA substrates than on single-stranded RNA substrates [van den Born 2008]; DNA-1-methyladenine + 2-oxoglutarate + O2 -> DNA-adenine + formaldehyde + succinate + CO2 (this reaction occurs on both single- and double-stranded DNA) [Begley 2003]; DNA-3-methylcytosine + 2-oxoglutarate + O2 -> DNA-cytosine + formaldehyde + succinate + CO2 (this reaction occurs on both single- and double-stranded DNA) [Begley 2003]; AlkB preferentially binds and reactivates methylated single-stranded DNA [Begley 2003]; AlkB prefers to repair N1-methylguanine and N3-methylthymine lesions in ds-DNA over ss-DNA. The enzyme is able to repair the lesion when the adduct is present in a mismatched base pair [Chen 2016]; N1-methyladenine in DNA + 2-oxoglutarate + O2 -> adenine in DNA + formaldehyde + succinate + CO2 (strong substrate in ss-DNA) [Chen 2016]; N1-methylguanine in DNA + 2-oxoglutarate + O2 -> guanine in DNA + formaldehyde + succinate + CO2 (weak substrate in ds-DNA) [Chen 2016]; N3-methylcytosine in DNA + 2-oxoglutarate + O2 -> cytosine in DNA + formaldehyde + succinate + CO2 (strong substrate in ss-DNA) [Chen 2016]; N3-methylthymine in DNA + 2-oxoglutarate + O2 -> thymine in DNA + formaldehyde + succinate + CO2 (weak substrate in ds-DNA) [Chen 2016]; DNA-N1-methyladenine + 2-oxoglutarate + O2 -> DNA-adenine + formaldehyde + succinate + CO2 (highest activity) [Zhu 2014]
Cofactors in Escherichia coli: 2-oxoglutarate [Yi 2009, Mishina 2004a, Koivisto 2003, Koivisto 2004, Sedgwick 2006, Ougland 2004, Trewick 2002, Falnes 2002, Aas 2003, Yi 2010, Mishina 2004b, Falnes 2004a, Falnes 2004b, Roy 2007, van den Born 2008, Begley 2003]
Metals and ions in Escherichia coli: Fe2+ (AlkB uses a non-heme mononuclear iron(II)) [Yi 2009]; Fe2+ (the enzyme contains iron(II)) [Mishina 2004a]; Fe2+ (required for activity) [Koivisto 2003, Sedgwick 2006, Ougland 2004, Trewick 2002, Falnes 2002, Aas 2003, Yi 2010, Mishina 2004b, Falnes 2004a, Falnes 2004b, van den Born 2008]; Fe2+ (dependent on) [Koivisto 2004, Li 2012]; Fe2+ (required for activity, AlkB is a member of the non-heme iron (II) 2-oxoglutarate-dependent dioxygenase superfamily) [Roy 2007]; Fe2+ (non-heme Fe2+ is required for activity) [Begley 2003]; Fe2+ (required) [Vagbo 2013, Ergel 2014, Tishinov 2015]
Activators (+) in Escherichia coli: ascorbate (2 m ascorbate is used in assay conditions) [Tishinov 2015]
Inhibitors (-) in Escherichia coli: EDTA [Begley 2003]
KM in Escherichia coli: 0.0014 mM for poly(dm1A) (apparent value, at 37°C, pH not specified in the publication) [Koivisto 2003]; 0.002 mM for 1-methyl-dAMP (apparent value, at 37°C, pH not specified in the publication) [Koivisto 2003]; 0.0028 mM for d(Tpm1ApT) (apparent value, at 37°C, pH not specified in the publication) [Koivisto 2003]; 0.0044 mM for d(Tpm1A) (apparent value, at 37°C, pH not specified in the publication) [Koivisto 2003]; 0.0055 mM for 1-methyl-dATP (apparent value, at 37°C, pH not specified in the publication) [Koivisto 2003]; 0.01 mM for N1-methyl-ATP (apparent value, at 37°C, pH not specified in the publication) [Koivisto 2003]; 0.012 mM for 2'-deoxy-1-methyl-adenosine 3'-phosphate (apparent value, at 37°C, pH not specified in the publication) [Koivisto 2003]; 0.04-0.05 mM for d(Tpm1A) (apparent value, at 37°C, pH not specified in the publication) [Koivisto 2003]; 0.0034 mM for single-stranded DNA-3-methylcytosine (at 25°C, pH not specified in the publication) [Roy 2007]; 0.0054 mM for single-stranded DNA-1-methyladenine (at 25°C, pH not specified in the publication) [Roy 2007]; 0.0062 mM for double-stranded DNA-1-methyladenine (at 25°C, pH not specified in the publication) [Roy 2007]; 0.0093 mM for double-stranded DNA-3-methylcytosine (at 25°C, pH not specified in the publication) [Roy 2007]; 0.002 mM for DNA-N1-methyladenine (wild type enzyme, pH and temperature not specified in the publication) [Zhu 2014]
kcat in Escherichia coli: 0.012 s-1 for 2'-deoxy-1-methyl-adenosine 3'-phosphate (at 37°C, pH not specified in the publication) [Koivisto 2003]; 0.02 s-1 for N1-methyl-ATP (at 37°C, pH not specified in the publication) [Koivisto 2003]; 0.033 s-1 for 1-methyl-dATP (at 37°C, pH not specified in the publication) [Koivisto 2003]; 0.06 s-1 for d(Tpm1A) (at 37°C, pH not specified in the publication) [Koivisto 2003]; 0.07 s-1 for 1-methyl-dAMP (at 37°C, pH not specified in the publication) [Koivisto 2003]; 0.12 s-1 for d(Tpm1ApT) (at 37°C, pH not specified in the publication) [Koivisto 2003]; 0.2 s-1 for poly(dm1A) (at 37°C, pH not specified in the publication) [Koivisto 2003]; 0.037 s-1 for single-stranded DNA-3-methylcytosine (at 25°C, pH not specified in the publication) [Roy 2007]; 0.052 s-1 for double-stranded DNA-1-methyladenine (at 25°C, pH not specified in the publication) [Roy 2007]; 0.055 s-1 for double-stranded DNA-3-methylcytosine (at 25°C, pH not specified in the publication) [Roy 2007]; 0.062 s-1 for single-stranded DNA-1-methyladenine (at 25°C, pH not specified in the publication) [Roy 2007]; 0.1235 s-1 for DNA-N1-methyladenine (wild type enzyme, pH and temperature not specified in the publication) [Zhu 2014]
kcat/KM in Escherichia coli: 1.7 mM-1 s-1 for 1-methyl-ATP (at 37°C, pH not specified in the publication) [Koivisto 2003]; 3.3 mM-1 s-1 for 2'-deoxy-1-methyl-adenosine 3'-phosphate (at 37°C, pH not specified in the publication) [Koivisto 2003]; 11.7 mM-1 s-1 for 1-methyl-dATP (at 37°C, pH not specified in the publication) [Koivisto 2003]; 35 mM-1 s-1 for 1-methyl-dAMP (at 37°C, pH not specified in the publication) [Koivisto 2003]; 43 mM-1 s-1 for d(Tpm1ApT) (at 37°C, pH not specified in the publication) [Koivisto 2003]; 143 mM-1 s-1 for poly(dm1A) (at 37°C, pH not specified in the publication) [Koivisto 2003]; 5.8 mM-1 s-1 for double-stranded DNA-3-methylcytosine (at 25°C, pH not specified in the publication) [Roy 2007]; 8 mM-1 s-1 for double-stranded DNA-1-methyladenine (at 25°C, pH not specified in the publication) [Roy 2007]; 10.8 mM-1 s-1 for single-stranded DNA-3-methylcytosine (at 25°C, pH not specified in the publication) [Roy 2007]; 11.3 mM-1 s-1 for single-stranded DNA-1-methyladenine (at 25°C, pH not specified in the publication) [Roy 2007]; 61.8 mM-1 s-1 for DNA-N1-methyladenine (wild type enzyme, pH and temperature not specified in the publication) [Zhu 2014]
Function in Escherichia coli: physiological function (AlkB corrects some of the unwanted methylations of DNA bases by a unique oxidative demethylation in which the methyl carbon is liberated as formaldehyde. The enzyme also repairs exocyclic DNA lesions) [Yi 2009]; physiological function (AlkB restores the biological function of mRNA and tRNA inactivated by chemical methylation. A methylation-induced block in translation of an mRNA can be readily relieved by treatment with AlkB prior to translation. Chemical methylation of tRNA-Phe inhibits aminoacylation and translation, but the inhibition can be reversed by AlkB) [Ougland 2004]; malfunction (Escherichia coli alkB mutants are defective in processing methylation damage generated in single-stranded DNA) [Trewick 2002]; physiological function (oxidative demethylation by Escherichia coli AlkB directly reverts DNA base damage) [Trewick 2002]; physiological function (AlkB-mediated oxidative demethylation reverses DNA damage) [Falnes 2002]; physiological function (the AlkB protein catalyzes the direct reversal of alkylation damage to DNA, primarily 1-methyladenine and 3-methylcytosine lesions created by endogenous or environmental alkylating agents) [Roy 2007]; physiological function (the alkB gene product protects against cell killing by SN2-alkylating agents, probably through DNA repair) [Begley 2003]; malfunction (an AlkB-deficient strain accumulates N1-methyladenine at a high rate) [Vagbo 2013]; the recombinant AlkB expressed is less active than the natural endogenous form [Vagbo 2013]; physiological function (protein AlkB repairs cytotoxic 1-methyladenine and 3-methylcytosine lesions induced by methyl methanesulfonate in DNA and RNA in vitro and in pre-damaged DNA and RNA bacteriophages in vivo, quantification of AlkB-mediated repair of endogenous RNA and DNA in vivo, overview) [Vagbo 2013]; physiological function (the DNA and RNA repair protein AlkB removes alkyl groups from nucleic acids by a unique iron- and 2-oxoglutarate-dependent oxidation strategy, role for AlkB in regulation of important cellular functions in vivo. Complete adduct restructuring of ethano-adenine, a DNA adduct formed by an important anticancer drug, BCNU, by AlkB to a form that does not hinder replication. Ethano-adenine dealkylation process requires two oxidation reactions, one at N1 and a second at N6, to achieve complete restoration of the undamaged adenine base. AlkB DNA substrate N6-methyladenine is an important epigenetic signal for DNA replication and many other cellular processes) [Li 2012]
Variants in Escherichia coli: D133C (the mutant contains no iron and shows indistinguishable chromatographic behavior from that of wild type enzyme) [Mishina 2004a]; H131C (the mutant contains no iron and shows indistinguishable chromatographic behavior from that of wild type enzyme) [Mishina 2004a]; H187C (the mutant contains no iron and shows indistinguishable chromatographic behavior from that of wild type enzyme) [Mishina 2004a]; D135A (the mutant displays about 5-15% of wild type activity towards 1-methyladenine at pH 7.0) [Yi 2010]; D135N (the mutant displays about 5-15% of wild type activity towards 1-methyladenine at pH 7.0) [Yi 2010]; D135S (the mutant displays about 5-15% of wild type activity towards 1-methyladenine at pH 7.0) [Yi 2010]; D135I (the mutant shows increased activity with RNA-N6-methyladenine and reduced activity with DNA-N1-methyladenine compared to the wild type enzyme) [Zhu 2014]; D135N (the mutant shows increased activity with RNA-N6-methyladenine and reduced activity with DNA-N1-methyladenine compared to the wild type enzyme) [Zhu 2014]; E136L (the mutant shows increased activity with RNA-N6-methyladenine and reduced activity with DNA-N1-methyladenine compared to the wild type enzyme) [Zhu 2014]
pH optimum in Escherichia coli: 6 (repair of DNA-3-methylthymine by AlkB is optimal at pH 6.0, but inefficient) [Koivisto 2004]; 7.6-8 (DNA-3-methylcytosine is repaired optimally at pH 7.5-8.0) [Koivisto 2004]; 7 (assay at) [Vagbo 2013]; 8 (assay at) [Li 2012]
Temperature optimum in Escherichia coli: 37 °C (assay at) [Vagbo 2013, Li 2012]
Storage in Escherichia coli: the iron(II)-bound AlkB is reasonably stable at 4°C in the presence of 10 mM 2-mercaptoethanol at concentrations up to 2 mM [Mishina 2004a]
Crystal structure in Escherichia coli: AlkB in complex with double-stranded DNA containing 1,N6-ethenoadenine, 3-methylthymine, and 3-methylcytosine, using 100 mM NaCl, 25 mM MgCl2, 100 mM cacodylate (pH 6.5) and 20-24% (w/v) PEG 8K or 4K [Yi 2010]
Cloning in Escherichia coli: expressed in Escherichia coli BL21(DE3) cells [Mishina 2004a, Sedgwick 2006, Ougland 2004, Aas 2003, Yi 2010, Mishina 2004b, Roy 2007]; AlkB is expressed in Escherichia coli BL21(DE3) cells [Koivisto 2004]; expressed in Escherichia coli BL21 Star(DE3)pLysS cells [Falnes 2002]; AlkB overexpression in Escherichia coli AlkB-deficient strains HK82 and BW25113. AlkB mutant strain HK82 is transformed with the low-copy-number expression plasmid pJB658 containing the alkB gene following a toluic acid-inducible promoter. The recombinant AlkB expressed is less active than the natural endogenous form [Vagbo 2013]; expressed in Escherichia coli B834lambda (DE3) cells [Ergel 2014]
Purification in Escherichia coli: DEAE-cellulose column chromatography, SP Sepharose cation exchange column chromatography, and Mono-S cation exchange column chromatography [Mishina 2004a]; Ni-NTA column chromatography [Koivisto 2003]; Ni-NTA agarose column chromatography [Koivisto 2004]; His-tagged AlkB is purified by Ni-NTA agarose column chromatography, untagged Alkb is purified by DEAE-cellulose column chromatography, Sepharose column chromatography, and Mono S column chromatography [Sedgwick 2006]; GSTrap column chromatography [Falnes 2002]; Ni-NTA column chromatography and UnoS column chromatography [Aas 2003]; Ni-NTA column chromatography and Mono-Q column chromatography [Yi 2010]; DEAE-cellulose column chromatography, S-Sepharose column chromatography, Ni-NTA column chromatography, and Mono-S cation exchange column chromatography [Mishina 2004b]; Ni-NTA column chromatography and SP-Sepharose cation exchange affinity column chromatography [Roy 2007]
Names used in Escherichia coli: AlkB [Yi 2009, Mishina 2004a, Koivisto 2003, Koivisto 2004, Sedgwick 2006, Ougland 2004, Trewick 2002, Falnes 2002, Aas 2003, Yi 2010, Mishina 2004b, Falnes 2004a, Falnes 2004b, Roy 2007, van den Born 2008, Begley 2003, Vagbo 2013, Li 2012, Chen 2016, Zhu 2014, Wang 2014, Ergel 2014, Tishinov 2015]; 1-methyladenine-DNA dioxygenase [Koivisto 2003]

References:
[Yi 2009] Yi, C.; Yang, C.G.; He, C. A non-heme iron-mediated chemical demethylation in DNA and RNA (2009), Acc. Chem. Res., 42, 519-529.
[Mishina 2004a] Mishina, Y.; Chen, L.X.; He, C. Preparation and characterization of the native iron(II)-containing DNA repair AlkB protein directly from Escherichia coli (2004), J. Am. Chem. Soc., 126, 16930-16936.
[Koivisto 2003] Koivisto, P.; Duncan, T.; Lindahl, T.; Sedgwick, B. Minimal methylated substrate and extended substrate range of Escherichia coli AlkB protein, a 1-methyladenine-DNA dioxygenase (2003), J. Biol. Chem., 278, 44348-44354.
[Koivisto 2004] Koivisto, P.; Robins, P.; Lindahl, T.; Sedgwick, B. Demethylation of 3-methylthymine in DNA by bacterial and human DNA dioxygenases (2004), J. Biol. Chem., 279, 40470-40474.
[Sedgwick 2006] Sedgwick, B.; Robins, P.; Lindahl, T. Direct removal of alkylation damage from DNA by AlkB and related DNA dioxygenases (2006), Methods Enzymol., 408, 108-120.
[Ougland 2004] Ougland, R.; Zhang, C.M.; Liiv, A.; Johansen, R.F.; Seeberg, E.; Hou, Y.M.; Remme, J.; Falnes, P.O. AlkB restores the biological function of mRNA and tRNA inactivated by chemical methylation (2004), Mol. Cell, 16, 107-116.
[Trewick 2002] Trewick, S.C.; Henshaw, T.F.; Hausinger, R.P.; Lindahl, T.; Sedgwick, B. Oxidative demethylation by Escherichia coli AlkB directly reverts DNA base damage (2002), Nature, 419, 174-178.
[Falnes 2002] Falnes, P.O.; Johansen, R.F.; Seeberg, E. AlkB-mediated oxidative demethylation reverses DNA damage in Escherichia coli (2002), Nature, 419, 178-182.
[Aas 2003] Aas, P.A.; Otterlei, M.; Falnes, P.O.; Vagbo, C.B.; Skorpen, F.; Akbari, M.; Sundheim, O.; Bjoras, M.; Slupphaug, G.; Seeberg, E.; Krokan, H.E. Human and bacterial oxidative demethylases repair alkylation damage in both RNA and DNA (2003), Nature, 421, 859-863.
[Yi 2010] Yi, C.; Jia, G.; Hou, G.; Dai, Q.; Zhang, W.; Zheng, G.; Jian, X.; Yang, C.G.; Cui, Q.; He, C. Iron-catalysed oxidation intermediates captured in a DNA repair dioxygenase (2010), Nature, 468, 330-333.
[Mishina 2004b] Mishina, Y.; Lee, C.H.; He, C. Interaction of human and bacterial AlkB proteins with DNA as probed through chemical cross-linking studies (2004), Nucleic Acids Res., 32, 1548-1554.
[Falnes 2004a] Falnes, P.O.; Bjoras, M.; Aas, P.A.; Sundheim, O.; Seeberg, E. Substrate specificities of bacterial and human AlkB proteins (2004), Nucleic Acids Res., 32, 3456-3461.
[Falnes 2004b] Falnes, P.O. Repair of 3-methylthymine and 1-methylguanine lesions by bacterial and human AlkB proteins (2004), Nucleic Acids Res., 32, 6260-6267.
[Roy 2007] Roy, T.W.; Bhagwat, A.S. Kinetic studies of Escherichia coli AlkB using a new fluorescence-based assay for DNA demethylation (2007), Nucleic Acids Res., 35, e147.
[van den Born 2008] van den Born, E.; Omelchenko, M.V.; Bekkelund, A.; Leihne, V.; Koonin, E.V.; Dolja, V.V.; Falnes, P.?. Viral AlkB proteins repair RNA damage by oxidative demethylation (2008), Nucleic Acids Res., 36, 5451-5461.
[Begley 2003] Begley, T.J.; Samson, L.D. AlkB mystery solved: oxidative demethylation of N1-methyladenine and N3-methylcytosine adducts by a direct reversal mechanism (2003), Trends Biochem. Sci., 28, 2-5.
[Vagbo 2013] Vagbo, C.B.; Svaasand, E.K.; Aas, P.A.; Krokan, H.E. Methylation damage to RNA induced in vivo in Escherichia coli is repaired by endogenous AlkB as part of the adaptive response (2013), DNA Repair, 12, 188-195.
[Li 2012] Li, D.; Delaney, J.C.; Page, C.M.; Yang, X.; Chen, A.S.; Wong, C.; Drennan, C.L.; Essigmann, J.M. Exocyclic carbons adjacent to the N6 of adenine are targets for oxidation by the Escherichia coli adaptive response protein AlkB (2012), J. Am. Chem. Soc., 134, 8896-8901.
[Chen 2016] Chen, F.; Tang, Q.; Bian, K.; Humulock, Z.; Yang, X.; Jost, M.; Drennan, C.; Essigmann, J.; Li, D. Adaptive response enzyme AlkB preferentially repairs 1-methylguanine and 3-methylthymine adducts in double-stranded DNA (2016), Chem. Res. Toxicol., 29, 687-693.
[Zhu 2014] Zhu, C.; Yi, C. Switching demethylation activities between AlkB family RNA/DNA demethylases through exchange of active-site residues (2014), Angew. Chem. Int. Ed. Engl., 53, 3659-3662 .
[Wang 2014] Wang, B.; Usharani, D.; Li, C.; Shaik, S. Theory uncovers an unusual mechanism of DNA repair of a lesioned adenine by AlkB enzymes (2014), J. Am. Chem. Soc., 136, 13895-13901 .
[Ergel 2014] Ergel, B.; Gill, M.L.; Brown, L.; Yu, B.; Palmer, A.G.; Hunt, J.F. Protein dynamics control the progression and efficiency of the catalytic reaction cycle of the Escherichia coli DNA-repair enzyme AlkB (2014), J. Biol. Chem., 289, 29584-29601 .
[Tishinov 2015] Tishinov, K.; Gillingham, D. Synthesis of new alkylated mononucleotide analogues and their repair proficiency by the prokaryotic DNA repair protein AlkB (2015), Synlett, 26, 2720-2723 .